One subsystem of iSBO_1134, a genome-scale metabolic model of Shigella boydii Sb227: 1 reaction.

Boundary reactions, cytosol, both ways: 5,6,7,8-Tetrahydrofolate.

Subsystem: Intracellular source/sink